methiocarb sulfoxide
Homo sapiens, Comparative Toxicogenomics Database, MeSH C097911

Interactions in context:
- CYP2B6 protein results in increased abundance of methiocarb sulfoxide (PMID 27665777)
- [CYP2B6 protein results in increased metabolism of Methiocarb] which results in increased abundance of methiocarb sulfoxide (PMID 27665777)
- CYP2C19 protein results in increased abundance of methiocarb sulfoxide (PMID 27665777)
- [CYP2C19 protein results in increased metabolism of Methiocarb] which results in increased abundance of methiocarb sulfoxide (PMID 27665777)
- CYP2D6 protein results in increased abundance of methiocarb sulfoxide (PMID 27665777)
- [CYP2D6 protein results in increased metabolism of Methiocarb] which results in increased abundance of methiocarb sulfoxide (PMID 27665777)
- FMO1 protein results in increased abundance of methiocarb sulfoxide (PMID 27665777)
- [FMO1 protein results in increased metabolism of Methiocarb] which results in increased abundance of methiocarb sulfoxide (PMID 27665777)
